L-proline degradation into L-glutamate in Staphylococcus aureus (strain Mu3 / ATCC 700698)

Class: Amino-acid degradation

Sub-pathway: L-glutamate from L-proline
Step 2 of 2: 1-pyrroline-5-carboxylate dehydrogenase, gene rocA (SAHV_2538), UniProt A7X6R7, EC 1.2.1.88
  L-glutamate 5-semialdehyde + NAD(+) + H2O = L-glutamate + NADH + 2 H(+) [RHEA:30235]
  Evidence for the pathway: by sequence model
